Pathway: 7,8-dihydroneopterin triphosphate biosynthesis
Organism: Mycobacterium leprae (strain Br4923)

Class: Cofactor biosynthesis

Sub-pathway: 7,8-dihydroneopterin triphosphate from GTP
Step 1 of 1: GTP cyclohydrolase 1, gene folE (MLBr00223), UniProt B8ZU42, EC 3.5.4.16
  GTP + H2O = 7,8-dihydroneopterin 3'-triphosphate + formate + H(+) [RHEA:17473]
  Evidence for the pathway: by sequence model
